Actg1: innate immunity interactions
Curated in InnateDB. Organism: Mus musculus.

Complex of 20 interactors (physical association). pull down, B cell, B-lymphoma cell line, PMID 21186367
Eed interacts with Actg1 (physical association). coimmunoprecipitation, stem cell, embryo, PMID 24457600; affinity chromatography technology, PMID 24457600
Ppp2ca interacts with Actg1 (physical association). pull down, fibroblast, embryonic fibroblast cell line, PMID 17163575